Emerin regulatory complex

Organism: Homo sapiens

Subunits
Actin, cytoplasmic 1 (ACTB, UniProt P60709). Actins are highly conserved proteins that are involved in various types of cell motility and are ubiquitously expressed in all eukaryotic cells.
Barrier-to-autointegration factor (BANF1, UniProt O75531). Plays fundamental roles in nuclear assembly, chromatin organization, gene expression and gonad development. May potently compress chromatin structure and be involved in membrane recruitment and chromatin decondensation during nuclear assembly. Contains 2 non-specific dsDNA-binding sites which may promote DNA cross-bridging. Exploited by retroviruses for inhibiting self-destructing autointegration of retroviral DNA, thereby promoting integration of viral DNA into the host chromosome. EMD and BAF are cooperative cofactors of HIV-1 infection. Association of EMD with the viral DNA requires the presence of BAF and viral integrase. The association of viral DNA with chromatin requires the presence of BAF and EMD.
Emerin (EMD, UniProt P50402). Stabilizes and promotes the formation of a nuclear actin cortical network. Stimulates actin polymerization in vitro by binding and stabilizing the pointed end of growing filaments. Inhibits beta-catenin activity by preventing its accumulation in the nucleus. Acts by influencing the nuclear accumulation of beta-catenin through a CRM1-dependent export pathway. Links centrosomes to the nuclear envelope via a microtubule association. EMD and BAF are cooperative cofactors of HIV-1 infection. Association of EMD with the viral DNA requires the presence of BAF and viral integrase. The association of viral DNA with chromatin requires the presence of BAF and EMD. Required for proper localization of non-farnesylated prelamin-A/C.
Histone deacetylase 1 (HDAC1, UniProt Q13547), EC 3.5.1.98. Responsible for the deacetylation of lysine residues on the N-terminal part of the core histones (H2A, H2B, H3 and H4). Histone deacetylation gives a tag for epigenetic repression and plays an important role in transcriptional regulation, cell cycle progression and developmental events. Histone deacetylases act via the formation of large multiprotein complexes. Deacetylates SP proteins, SP1 and SP3, and regulates their function. Component of the BRG1-RB1-HDAC1 complex, which negatively regulates the CREST-mediated transcription in resting neurons. Upon calcium stimulation, HDAC1 is released from the complex and CREBBP is recruited, which facilitates transcriptional activation. Deacetylates TSHZ3 and regulates its transcriptional repressor activity. Deacetylates 'Lys-310' in RELA and thereby inhibits the transcriptional activity of NF-kappa-B. Deacetylates NR1D2 and abrogates the effect of KAT5-mediated relieving of NR1D2 transcription repression activity. Component of a RCOR/GFI/KDM1A/HDAC complex that suppresses, via histone deacetylase (HDAC) recruitment, a number of genes implicated in multilineage blood cell development. Involved in CIART-mediated transcriptional repression of the circadian transcriptional activator: CLOCK-ARNTL/BMAL1 heterodimer. Required for the transcriptional repression of circadian target genes, such as PER1, mediated by the large PER complex or CRY1 through histone deacetylation.
Histone deacetylase 3 (HDAC3, UniProt O15379), EC 3.5.1.98. Responsible for the deacetylation of lysine residues on the N-terminal part of the core histones (H2A, H2B, H3 and H4). Histone deacetylation gives a tag for epigenetic repression and plays an important role in transcriptional regulation, cell cycle progression and developmental events. Histone deacetylases act via the formation of large multiprotein complexes. Probably participates in the regulation of transcription through its binding to the zinc-finger transcription factor YY1; increases YY1 repression activity. Required to repress transcription of the POU1F1 transcription factor
Histone H1.1 (HIST1H1A, UniProt Q02539). Histone H1 protein binds to linker DNA between nucleosomes forming the macromolecular structure known as the chromatin fiber. Histones H1 are necessary for the condensation of nucleosome chains into higher-order structured fibers. Acts also as a regulator of individual gene transcription through chromatin remodeling, nucleosome spacing and DNA methylation (By similarity).
Histone H3.1 (HIST1H3A, UniProt P68431). Core component of nucleosome. Nucleosomes wrap and compact DNA into chromatin, limiting DNA accessibility to the cellular machineries which require DNA as a template. Histones thereby play a central role in transcription regulation, DNA repair, DNA replication and chromosomal stability. DNA accessibility is regulated via a complex set of post-translational modifications of histones, also called histone code, and nucleosome remodeling.
LIM domain only protein 7 (LMO7, UniProt Q8WWI1)
Retinoblastoma-like protein 1 (RBL1, UniProt P28749). Key regulator of entry into cell division. Directly involved in heterochromatin formation by maintaining overall chromatin structure and, in particular, that of constitutive heterochromatin by stabilizing histone methylation. Recruits and targets histone methyltransferases SUV420H1 and SUV420H2, leading to epigenetic transcriptional repression. Controls histone H4 'Lys-20' trimethylation. Probably acts as a transcription repressor by recruiting chromatin-modifying enzymes to promoters. Potent inhibitor of E2F-mediated trans-activation. Forms a complex with adenovirus E1A and with SV40 large T antigen. May bind and modulate functionally certain cellular proteins with which T and E1A compete for pocket binding. May act as a tumor suppressor.